Relations of Homo sapiens KRT23 in Comparative Toxicogenomics Database, through Pathway Commons
This database curates links between chemicals and genes. Its gene-to-gene pairs are inferred by rule, often only because both genes are linked to the same chemical, so the cited papers may not show a direct effect.

KRT23 has its expression controlled by NOG [PMID 27188386]; TGFB1 [PMID 30165855].
KRT23 is affected by 17alpha-ethynylestradiol [PMID 18936297, 20170705, 26865667]; 17beta-estradiol [PMID 17404688, 19484750, 19619570, 20106945, 20660070, 22217510 and 3 more]; 2,3,7,8-tetrachlorodibenzodioxine [PMID 19619570, 19770486, 20106945, 21215274, 21632981, 23152189]; CGP 52608 [PMID 28238834]; Lactic Acid [PMID 30851411]; aflatoxin B1 [PMID 20106945, 21632981, 21641981, 27153756]; aldehyde [PMID 25014914]; all-trans-retinoic acid [PMID 16249480]; benzo[a]pyrene [PMID 19770486, 20064835, 20106945, 21569818, 21632981, 21839799 and 4 more]; benzo[a]pyrene diol epoxide I [PMID 26238291]; benzo[e]pyrene [PMID 30157460]; beta-naphthoflavone [PMID 32858204]; bis(2-ethylhexyl) phthalate [PMID 19850644, 31163220]; bisphenol A [PMID 20170705, 25181051, 30903817]; butan-1-ol [PMID 29432896]; butanal [PMID 26079696]; calcitriol [PMID 26485663]; copper(II) sulfate [PMID 19549813, 20599845]; crocidolite asbestos [PMID 25351596]; cyclosporin A [PMID 19770486, 20106945, 21632981, 25562108, 27989131]; dorsomorphin [PMID 27188386]; entinostat [PMID 27188386]; ethanol [PMID 29432896]; folic acid [PMID 21867686]; genistein [PMID 20884965, 26865667, 32186404].
KRT23 is affected by hydroquinone [PMID 31256213]; menadione [PMID 20044591]; methapyrilene [PMID 30157460]; methylmercury chloride [PMID 28001369]; norethisterone acetate [PMID 22217510]; pentanal [PMID 26079696]; phenobarbital [PMID 19084549, 19136022]; progesterone [PMID 17404688, 20660070, 21540246]; propanal [PMID 26079696]; quercetin [PMID 21632981]; silicon dioxide [PMID 25351596]; urethane [PMID 28818685]; valproic acid [PMID 17963808, 23179753, 24383497, 24535564, 25979313, 26272509 and 3 more].
KRT23 is in a complex with RORA.